Pathway: LPS core biosynthesis
Organism: Vibrio cholerae serotype O1 (strain ATCC 39315 / El Tor Inaba N16961)

Class: Bacterial outer membrane biogenesis

Member: Phosphoheptose isomerase, gene gmhA (VC_2230), UniProt Q9KPY2, EC 5.3.1.28
  2 D-sedoheptulose 7-phosphate = D-glycero-alpha-D-manno-heptose 7-phosphate + D-glycero-beta-D-manno-heptose 7-phosphate [RHEA:27489]
  Cofactors: Zn(2+)
  Location: Cytoplasm
Member: D-glycero-beta-D-manno-heptose-1,7-bisphosphate 7-phosphatase, gene gmhB (VC_0908), UniProt Q9KTJ4, EC 3.1.3.82
  D-glycero-beta-D-manno-heptose 1,7-bisphosphate + H2O = D-glycero-beta-D-manno-heptose 1-phosphate + phosphate [RHEA:28518] PMID:25848029
  Cofactors: Mg(2+), Zn(2+)
  Location: Cytoplasm
Member: ADP-L-glycero-D-manno-heptose-6-epimerase, gene hldD (VC_0240), UniProt Q06963, EC 5.1.3.20
  ADP-D-glycero-beta-D-manno-heptose = ADP-L-glycero-beta-D-manno-heptose [RHEA:17577]
  Cofactors: NADP(+)
Member: 3-deoxy-D-manno-octulosonic acid kinase, gene kdkA (VC_0227), UniProt Q9KVB9, EC 2.7.1.166
  an alpha-Kdo-(2->6)-lipid IVA + ATP = a 4-O-phospho-alpha-Kdo-(2->6)-lipid IVA + ADP + H(+) [RHEA:74271]
  Location: Cell inner membrane; Peripheral membrane protein; Cytoplasmic side
  Function: Catalyzes the ATP-dependent phosphorylation of the 3-deoxy-D-manno-octulosonic acid (Kdo) residue in Kdo-lipid IV(A) at the 4-OH position.
